Left side:
- dopaminechrome [dopaminechrome (keto form)]: CHEBI:189002; formula C8H7NO2, charge 0; SMILES O=C1C=C2CCNC2=CC1=O
Right side:
- 5,6-dihydroxyindole: CHEBI:27404; formula C8H7NO2, charge 0; SMILES Oc1cc2cc[nH]c2cc1O
Reaction SMILES (left to right): O=C1C=C2CCNC2=CC1=O>>OC1=C(O)C=C2NC=CC2=C1
Status: approved, chemically balanced.

Enzymes curated in Swiss-Prot (1 proteins, 1 organisms):
- Drosophila melanogaster (Fruit fly): yellow-h, Dopaminechrome tautomerase (Q9V4C0; experimental; PMID:34388859)

Literature: PMID:34388859

These participants make up RHEA:70199: dopaminechrome = 5,6-dihydroxyindole
Gene Ontology function: GO:0106417 dopaminechrome tautomerase activity
